Relations of Homo sapiens NME5 in Comparative Toxicogenomics Database, through Pathway Commons

NME5 is affected by Arsenic [PMID 32525701]; benzo[a]pyrene [PMID 27901495]; cadmium dichloride [PMID 26472689, 33453195]; carbamazepine [PMID 25979313]; crocidolite asbestos [PMID 25351596]; cyclosporin A [PMID 27989131]; methylmercury chloride [PMID 28001369]; nickel atom [PMID 25583101]; polychlorobiphenyl [PMID 21334430]; sunitinib [PMID 31533062]; temozolomide [PMID 31758290]; titanium dioxide [PMID 23557971, 34973136]; valproic acid [PMID 17292431, 19136453, 21427059, 23179753, 25192806, 25979313 and 3 more]; vorinostat [PMID 27188386].